Proposed LM biosynthetic pathway
Analysis of the Loading and Hydroxylation Steps in Lankamycin Biosynthesis in Streptomyces rochei. Kenji Arakawa, et al. Antimicrob Agents Chemother. 2006 Jun;50(6):1946-1952. PMC1479134, F4

Proposed LM biosynthetic pathway. Panels: A, origin of the starter moiety; B, polyketide chain assembly. Me, methyl; PLP, pyridoxal-5′-phosphate; 2-OG, 2-oxoglutarate; CoA, coenzyme A; AT, acyltransferase; KS, ketosynthase; ACP, acyl carrier protein; KR, ketoreductase; DH, dehydratase; ER, enoylreductase; TE, thioesterase.
